SynGO synapse annotation of Kif1a
GO-CAM causal activity model. Organism: Rattus norvegicus.
Rationale: - KIF1A directly interacts with CaM and with the scaffolds liprin-α and TANC2. - KIF1A is regulated by a Ca2+/CaM-dependent mechanism, which allows for DCV loading. - Liprin-α and TANC2 are static PSD proteins that are not part of the KIF1A-DCV complex. - KIF1A-driven DCVs are recruited to dendritic spines by liprin-α and TANC2. "We showed that calcium, acting via CaM, enhances KIF1A binding to DCVs and increases vesicle motility. In contrast, liprin-α and TANC2 are not part of the KIF1A-cargo complex but capture DCVs at dendritic spines.". Experimental description: M&M: "Female pregnant Wister rats were obtained from Janvier Laboratories. Hippocampal neurons were obtained from embryos of both genders at the embryonic day 18 (E18) stage of development."

Annotated activities:
1. activity of Kif1a [PMID 30021165]
   part of: anterograde dendritic transport (occurs in glutamatergic synapse (part of hippocampal formation)) [PMID 30021165]

Gene products: Kif1a